Organism: Yersinia pestis

Sub-pathway: D-ribose 5-phosphate from D-ribulose 5-phosphate (non-oxidative stage)
Step 1 of 1: Ribose-5-phosphate isomerase A 1, gene rpiA1 (YPO0915), UniProt Q8ZHH8, EC 5.3.1.6
  aldehydo-D-ribose 5-phosphate = D-ribulose 5-phosphate [RHEA:14657]
  Function: Catalyzes the reversible conversion of ribose-5-phosphate to ribulose 5-phosphate.
  Evidence for the pathway: by sequence model
Step 1 of 1: Ribose-5-phosphate isomerase A 2, gene rpiA2 (YPO1292), UniProt Q8ZGJ9, EC 5.3.1.6
  aldehydo-D-ribose 5-phosphate = D-ribulose 5-phosphate [RHEA:14657]
  Evidence for the pathway: by sequence model

Sub-pathway: D-glyceraldehyde 3-phosphate and beta-D-fructose 6-phosphate from D-ribose 5-phosphate and D-xylulose 5-phosphate (non-oxidative stage)
Step 2 of 3: Transaldolase, gene tal (YPO0463), UniProt Q8ZIN2, EC 2.2.1.2
  D-sedoheptulose 7-phosphate + D-glyceraldehyde 3-phosphate = D-erythrose 4-phosphate + beta-D-fructose 6-phosphate [RHEA:17053]
  Location: Cytoplasm
  Evidence for the pathway: by sequence model

Sub-pathway: D-ribulose 5-phosphate from D-glucose 6-phosphate (oxidative stage)
Step 2 of 3: 6-phosphogluconolactonase, gene pgl (YPO1149), UniProt Q8ZGX4, EC 3.1.1.31
  6-phospho-D-glucono-1,5-lactone + H2O = 6-phospho-D-gluconate + H(+) [RHEA:12556]
  Evidence for the pathway: by sequence model

Pathway: pentose phosphate pathway (carbohydrate degradation) in Yersinia pestis.
